The Junctophilin (JP) Family (TC 8.A.110)
=========================================

Transporter Classification Database family. Class 8: Accessory Factors Involved in Transport; subclass 8.A: Auxiliary transport proteins. 6 transport systems.

8.A.110.1.1  Junctophilin 1 (JP1; JPH1) of 661 aas and 1 C-terminal TMS. Essential for Ca2+ signaling in skeletal muscle (Nakada et al. 2018) because JPs recruit L-type calcium channels to the junctional membrane through physical interaction, and they ensure robust excitation-contraction coupling at triads in skeletal muscle. In Human there are 4 junctophilins, all similar in sequence, all containing MORN repeats.
  Example: JP1 of Homo sapiens
  Protein: JPH1 (Q9HDC5) - Junctophilin-1 - Homo sapiens (Human) - 2 TMS - Cell membrane / Peripheral membrane protein

8.A.110.1.2  Uncharacterized MORN repeat-containing protein 1 of 364 aas and one C-terminal TMS.
  Example: UP of Plasmodium malariae
  Protein: SBS83369.1 - MORN repeat-containing protein 1, putative - Plasmodium malariae

8.A.110.1.3  MORN repeat containing protein of 850 aas and 0 TMSs.
  Example: MORN repeat protein of Candidatus Magnetobacterium bavaricum
  Protein: KJU82691 - KJU82691.1 MORN repeat-containing protein - Candidatus Magnetobacterium bavaricum

8.A.110.1.4  Junctophilin-2, JPH2 or JP2, of 696 aas and 2 TMSs, N- and C-terminal. It is a structural membrane protein that tethers T-tubules to the sarcoplasmic reticulum to allow coordinated calcium-induced calcium release in cardiomyocytes (Chan et al. 2019). Defective excitation-contraction coupling in myocardial ischemia-reperfusion (IR) injury is associated with junctophilin-2 proteolysis. Matrix metalloproteinase-2 (MMP-2) is a zinc and calcium-dependent protease that is activated by oxidative stress in myocardial IR injury and cleaves both intracellular and extracellular substrates. Junctophilin-2 is targeted by MMP-2, an MMP inhibitor, ARP-100, was used. IR injury impaired the recovery of cardiac contractile function which was associated with increased degradation of junctophilin-2 and damaged cardiac dyads. In IR hearts, ARP-100 improved the recovery of cardiac contractile function, attenuated junctophilin-2 proteolysis, and prevented ultrastructural damage to the dyad. MMP-2 was co-localized with junctophilin-2 in aerobic and IR hearts by immunoprecipitation and immunohistochemistry. In situ zymography showed that MMP activity was localized to the Z-disc and sarcomere in aerobic hearts and accumulated at sites where the striated JPH-2 staining was disrupted in IR hearts. In vitro proteolysis assays showed that junctophilin-2 is susceptible to proteolysis by MMP-2 with multiple MMP-2 cleavage sites between the membrane occupation and recognition nexus repeats and within the divergent region of junctophilin-2. Degradation of junctophilin-2 by MMP-2 is an early consequence of myocardial IR injury which may initiate a cascade of sequelae leading to impaired contractile function (Chan et al. 2019). S-Palmitoylation of junctophilin-2 is critical for its role in tethering the sarcoplasmic reticulum to the plasma membrane (Jiang et al. 2019).
  Example: JPH2 of Homo sapiens
  Protein: JPH2 (Q9BR39) - Junctophilin-2 - Homo sapiens (Human) - 2 TMS - Nucleus

8.A.110.1.5  Junctophilin-3, JPH3; JP3, of 748 aas and possibly 2 TMSs, one potential TMS near the N-terminus, and one certain TMS at the C-terminus. Junctophilins contribute to the formation of junctional membrane complexes (JMCs) which link the plasma membrane with the endoplasmic or sarcoplasmic reticulum in excitable cells. It provides a structural foundation for functional cross-talk between the cell surface and intracellular calcium release channels. JPH3 is brain-specific and appears to have an active role in certain neurons involved in motor coordination and memory. JPH4 (Q96JJ6) is also brain-specific and appears to play an active role in certain neurons involved in motor coordination and memory. However, it facilitates inflammatory signalling at plasma membrane-endoplasmic reticulum junctions in sensory neurons(Hogea et al. 2021). JPH3 and JPH4 proteins maintain a Cav1-RyR2-KCa3.1 complex that allows two calcium sources to act in tandem to define the activation properties of KCa3.1 channels and the IsAHP (Sahu et al. 2019).
  Example: JPH3 of Homo sapiens
  Protein: JPH3 (Q8WXH2) - Junctophilin-3 - Homo sapiens (Human) - 2 TMS - Cell membrane / Peripheral membrane protein

8.A.110.1.6  Junctophilin, JPH or JP, of 1054 aas and one C-terminal TMS and possibly one more at about residue 750. It is functionally equivalent to its four mammalian counterparts and is a modifier of a Huntingtin poly-Q expansion and the Notch pathway (Calpena et al. 2018).
  Example: JPH of Drosophila melanogaster (Fruit fly)
  Protein: jp (Q7JV09) - GH28348p - Drosophila melanogaster (Fruit fly) - 2 TMS - Endoplasmic reticulum membrane / Single-pass type IV membrane protein